Activation, PTGS-1 (Prostaglandin-endoperoxide synthase 1) leads to Increase, mucosal blood flow
Key event relationship 1481, AOP-Wiki
Upstream event: Activation, PTGS-1 (Prostaglandin-endoperoxide synthase 1)
Downstream event: Increase, mucosal blood flow

Part of:
- Gastric ulcer formation (AOP 217)